Enzyme class EC 5.1.1.-: Isomerases > Racemases and epimerases > Acting on amino acids and derivatives

Members:

- EC 5.1.1.1: alanine racemase. L-alanine = D-alanine
- EC 5.1.1.2: methionine racemase. L-methionine = D-methionine
- EC 5.1.1.3: glutamate racemase. L-glutamate = D-glutamate
- EC 5.1.1.4: proline racemase. L-proline = D-proline
- EC 5.1.1.5: lysine racemase. L-lysine = D-lysine
- EC 5.1.1.6: threonine racemase. L-threonine = D-threonine
- EC 5.1.1.7: diaminopimelate epimerase. (2S,6S)-2,6-diaminopimelate = meso-2,6-diaminopimelate
- EC 5.1.1.8: 4-hydroxyproline epimerase. trans-4-hydroxy-L-proline = cis-4-hydroxy-D-proline
- EC 5.1.1.9: arginine racemase. L-arginine = D-arginine
- EC 5.1.1.10: amino-acid racemase. an L-alpha-amino acid = a D-alpha-amino acid
- EC 5.1.1.11: phenylalanine racemase (ATP-hydrolyzing). L-phenylalanine + ATP + H2O = D-phenylalanine + AMP + diphosphate + H(+)
- EC 5.1.1.12: ornithine racemase. L-ornithine = D-ornithine
- EC 5.1.1.13: aspartate racemase. L-aspartate = D-aspartate
- EC 5.1.1.14: nocardicin-A epimerase. (1) isonocardicin C = nocardicin C. (2) isonocardicin A = nocardicin A
- EC 5.1.1.15: 2-aminohexano-6-lactam racemase. L-2-aminohexano-6-lactam = D-2-aminohexano-6-lactam
- EC 5.1.1.16: protein-serine epimerase. L-seryl-[protein] = D-seryl-[protein]
- EC 5.1.1.17: isopenicillin-N epimerase. isopenicillin N = penicillin N
- EC 5.1.1.18: serine racemase. L-serine = D-serine
- EC 5.1.1.19: O-ureido-serine racemase. O-ureido-L-serine = O-ureido-D-serine
- EC 5.1.1.20: L-Ala-D/L-Glu epimerase. L-alanyl-L-glutamate = L-alanyl-D-glutamate
- EC 5.1.1.21: isoleucine 2-epimerase. L-isoleucine = D-allo-isoleucine
- EC 5.1.1.22: 4-hydroxyproline betaine 2-epimerase. (1) trans-4-hydroxy-L-proline betaine = cis-4-hydroxy-D-proline betaine. (2) L-proline betaine = D-proline betaine
- EC 5.1.1.23: UDP-N-acetyl-alpha-D-muramoyl-L-alanyl-L-glutamate epimerase. UDP-N-acetyl-alpha-D-muramoyl-L-alanyl-L-glutamate + ATP + H2O = UDP-N-acetyl-alpha-D-muramoyl-L-alanyl-D-glutamate + AMP + diphosphate + H(+)
- EC 5.1.1.24: histidine racemase. L-histidine = D-histidine
- EC 5.1.1.25: N-acetyl-D-glutamate racemase. N-acetyl-D-glutamate = N-acetyl-L-glutamate
- EC 5.1.1.n1: Transferred entry: 5.1.1.20 (L-Ala-D/L-Glu epimerase)
